Pathway figure: BRD7 regulates the insulin signaling pathway by increasing phosphorylation of GSK3B
Paper: BRD7 regulates the insulin signaling pathway by increasing phosphorylation of GSK3β. Lena Golick, et al. Cell Mol Life Sci. ;75(10):1857-1869. PMC5911217, F7
Text mining of the figure suggests these Homo sapiens genes: MEA1, BRD7, MTOR, EIF4E, GSK3B

Caption: (A) Schematic diagram of BRD7 activity in the insulin signaling pathway.
